4-Trimethylammoniobutanoate
KEGG compound C01181
Also called: Butyro-betaine; gamma-Butyrobetaine

[Properties]
  Formula: C7H16NO2
  Exact mass: 146.1181
  Mol weight: 146.21

[Reactions]
  4-Trimethylammoniobutanoate + 2-Oxoglutarate + Oxygen <=> Carnitine + Succinate + CO2 (R02397, EC 1.14.11.1)
  4-Trimethylammoniobutanal + NAD+ + H2O <=> 4-Trimethylammoniobutanoate + NADH + H+ (R03283, EC 1.2.1.3, 1.2.1.47)
  4-Trimethylammoniobutanoyl-CoA + L-Carnitine <=> 4-Trimethylammoniobutanoate + L-Carnitinyl-CoA (R10644, EC 2.8.3.21)

[Pathways]
  Lysine degradation (map00310)
  Metabolic pathways (map01100)
  ABC transporters (map02010)

[Cross-references]
  PubChem: 4408
  ChEBI: 1941
  PDB-CCD: NM2[PDBj]
  J-GLOBAL: J38.536K
